Heme O biosynthesis in Escherichia coli O9:H4 (strain HS)

Class: Porphyrin-containing compound metabolism

Sub-pathway: heme O from protoheme
Step 1 of 1: Protoheme IX farnesyltransferase, gene cyoE (EcHS_A0503), UniProt A7ZX84, EC 2.5.1.141
  heme b + (2E,6E)-farnesyl diphosphate + H2O = Fe(II)-heme o + diphosphate [RHEA:28070]
  Location: Cell inner membrane; Multi-pass membrane protein
  Function: Converts heme B (protoheme IX) to heme O by substitution of the vinyl group on carbon 2 of heme B porphyrin ring with a hydroxyethyl farnesyl side group.
  Evidence for the pathway: by sequence model
